Curated chemical-gene interactions, Comparative Toxicogenomics Database
Organism: organism not stated

Interactions in context:
- the compound binds to and results in decreased activity of DRD2 protein (PMID 3283778)

Compound: Molindone (MeSH D008972)
